Organism: Thermococcus kodakarensis (strain ATCC BAA-918 / JCM 12380 / KOD1) (Pyrococcus kodakaraensis (strain KOD1))

Member: ADP-dependent glucose/glucosamine kinase, gene glkA (TK1110), UniProt Q5JE39, EC 2.7.1.-, 2.7.1.147
  D-glucose + ADP = D-glucose 6-phosphate + AMP + H(+) [RHEA:11460] PMID:29146530
  D-glucosamine + ADP = D-glucosamine 6-phosphate + AMP + H(+) [RHEA:62084] PMID:29146530
  Cofactors: Mg(2+)
  Location: Cytoplasm
  Function: Catalyzes the ADP-dependent phosphorylation of D-glucose to D-glucose 6-phosphate and glucosamine to glucosamine 6-phosphate. Involved in chitin degradation.
  Evidence for the pathway: by sequence model
Member: ADP-specific phosphofructokinase, gene pfkC (TK0376), UniProt Q5JD05, EC 2.7.1.146
  beta-D-fructose 6-phosphate + ADP = beta-D-fructose 1,6-bisphosphate + AMP + H(+) [RHEA:20105]
  Cofactors: Mg(2+)
  Location: Cytoplasm
  Function: Catalyzes the phosphorylation of fructose 6-phosphate to fructose 1,6-bisphosphate using ADP as the phosphate donor.
  Evidence for the pathway: by sequence model

Sub-pathway: D-glyceraldehyde 3-phosphate and glycerone phosphate from D-glucose
Step 2 of 4: Glucose-6-phosphate isomerase, gene pgiA (TK1111), UniProt Q5JE38, EC 5.3.1.9
  alpha-D-glucose 6-phosphate = beta-D-fructose 6-phosphate [RHEA:11816]
  Location: Cytoplasm
  Evidence for the pathway: by sequence model

Sub-pathway: D-glyceraldehyde 3-phosphate from glycerone phosphate
Step 1 of 1: Triosephosphate isomerase, gene tpiA (TK2129), UniProt Q5JHG3, EC 5.3.1.1
  D-glyceraldehyde 3-phosphate = dihydroxyacetone phosphate [RHEA:18585]
  Location: Cytoplasm
  Function: Involved in the gluconeogenesis. Catalyzes stereospecifically the conversion of dihydroxyacetone phosphate (DHAP) to D-glyceraldehyde-3-phosphate (G3P).
  Evidence for the pathway: by sequence model

Sub-pathway: pyruvate from D-glyceraldehyde 3-phosphate
Step 1 of 5: Glyceraldehyde-3-phosphate dehydrogenase, gene gap (TK0765), UniProt Q5JHB5, EC 1.2.1.59
  D-glyceraldehyde 3-phosphate + phosphate + NADP(+) = (2R)-3-phospho-glyceroyl phosphate + NADPH + H(+) [RHEA:10296]
  D-glyceraldehyde 3-phosphate + phosphate + NAD(+) = (2R)-3-phospho-glyceroyl phosphate + NADH + H(+) [RHEA:10300]
  Location: Cytoplasm
  Evidence for the pathway: by sequence model
Step 2 of 5: Phosphoglycerate kinase, gene pgk (TK1146), UniProt Q5JIG7, EC 2.7.2.3
  (2R)-3-phosphoglycerate + ATP = (2R)-3-phospho-glyceroyl phosphate + ADP [RHEA:14801]
  Location: Cytoplasm
  Evidence for the pathway: by sequence model
Step 3 of 5: 2,3-bisphosphoglycerate-independent phosphoglycerate mutase, gene apgM (TK0866), UniProt Q5JI21, EC 5.4.2.12
  (2R)-2-phosphoglycerate = (2R)-3-phosphoglycerate [RHEA:15901]
  Evidence for the pathway: by sequence model
Step 4 of 5: Enolase, gene eno (TK2106), UniProt Q5JEV6, EC 4.2.1.11
  (2R)-2-phosphoglycerate = phosphoenolpyruvate + H2O [RHEA:10164]
  Cofactors: Mg(2+)
  Location: Cytoplasm. Secreted. Cell surface
  Function: Catalyzes the reversible conversion of 2-phosphoglycerate (2-PG) into phosphoenolpyruvate (PEP). It is essential for the degradation of carbohydrates via glycolysis.
  Evidence for the pathway: by sequence model

Pathway: glycolysis (carbohydrate degradation) in Thermococcus kodakarensis (strain ATCC BAA-918 / JCM 12380 / KOD1) (Pyrococcus kodakaraensis (strain KOD1)).
